Organism: Homo sapiens
Source: OmniPath curated transcription factor targets

Targets, with the resources that list them (1):
- CDKN2A (cyclin dependent kinase inhibitor 2A): CollecTRI, DoRothEA, HTRI, HTRIdb; PMID 19340300

Transcription factor: ZXDC (ZXD family zinc finger C)
